Pathway figure: Structure of SCF/c-KIT proteins and downstream signalling pathways
Paper: The stem cell factor (SCF)/c-KIT signalling in testis and prostate cancer. Henrique J. Cardoso, et al. J Cell Commun Signal. 2017 Dec;11(4):297-307. PMC5704042, Fig. 2
Candidate Homo sapiens genes, from OCR of the figure and alias matching: JAK2, GRB2, SRC, MTOR, LYN, BAD, CCND3, CDK2

Caption: Structure of SCF/c-KIT proteins and downstream signalling pathways. Membrane-bound SCF (mSCF) contains an extracellular domain (red) that is responsible for recognizing and binding to c-KIT, a transmembrane domain (orange), and an intracellular domain (dark green). SCF also exists as a soluble protein (sSCF) secreted to the extracellular space. The five immunoglobulin-like domains (dark blue) in the extracellular domain of c-KIT are involved in ligand-binding and receptor dimerization. The transmembrane domain (violet) anchors c-KIT at the cytoplasm membrane and the intracellular region (green) is responsible for signal transduction. The receptor can be proteolytically cleaved and released from cell membrane, giving rise to a soluble c-KIT (s-KIT) consisting only of the extracellular domain. A truncated form of c-KIT (tr-KIT) residing at cytoplasm lacks the extracellular and transmembrane domains but retains part of the kinase domain. Binding of SCF homodimer to c-KIT induces receptor dimerization and auto-phosphorylation, and consequent activation of downstream signalling cascades. The cell survival PI3K/Akt pathway (dark blue) depends on the phosphorylation of p70 S6 kinase (p70S6K) via mammalian target of rapamycin (mTOR), which leads to increased expression of cyclin D3 and phosphorylation of retinoblastoma protein (Rb). SCF/c-KIT/PI3K/Akt signalling also contributes to cell survival by inactivation of the pro-apoptotic factor Bad. The Src pathway (pink) controls proliferation, cell-cycle progression, and migration by distinct actions of Akt, Fyn, and Lyn kinases. c-KIT activates PLC-γ (orange), that can also be activated by tr-KIT through SRC member Fyn, which induces cell proliferation. SCF/c-KIT signalling has also been linked with the activity of JAK/STAT pathway (purple) through the activation of JAK2 and consequent phosphorylation of STAT transcriptional regulators, which enhance proliferative activity. Activation of the MAPK pathway (light green) occurs upon binding of adaptor proteins, such as growth-factor receptor-bound protein-2 (Grb2) and guanine nucleotide exchange factor, son of sevenless (SOS), which determines the activation of the small G-protein RAS and the propagation of kinases signalling cascade
